Reaction: GTP:beta-L-fucose-1-phosphate guanylyltransferase
KEGG reaction R01951

Equation
GTP + L-Fucose 1-phosphate <=> Diphosphate + GDP-L-fucose

Compounds
  Diphosphate (C00013, H4P2O7)
  GTP (C00044, C10H16N5O14P3)
  GDP-L-fucose (C00325, C16H25N5O15P2)
  L-Fucose 1-phosphate (C02985, C6H13O8P)

Substrate-product pairs
  GDP-L-fucose / L-Fucose 1-phosphate (RC00002)

Pathways
  Fructose and mannose metabolism (map00051)
  Amino sugar and nucleotide sugar metabolism (map00520)
  Metabolic pathways (map01100)
  Biosynthesis of nucleotide sugars (map01250)

Modules
  GDP-L-Fuc biosynthesis, L-Fuc => GDP-L-Fuc (M01001)

Enzymes
  fucose-1-phosphate guanylyltransferase (EC 2.7.7.30)

Orthologs
  fucose-1-phosphate guanylyltransferase (FPGT, K00976): human FPGT
  fucokinase / fucose-1-phosphate guanylyltransferase (FKGP, fkp, K25314): Arabidopsis FKGP
  arabinokinase / fucokinase / arabinose-1-phosphate guanylyltransferase / fucose-1-phosphate guanylyltransferase (AFKP80, K25315)

Cross-references
  RHEA: 13552
